# DJ-1-SNCA complex, high molecular weight

Organism: Homo sapiens
Source: CORUM
Cell line: brain
Purification: anti bait coimmunoprecipitation; molecular sieving
Reference: PMID 15935068

Subunits (2):
- PARK7 (Parkinsonism associated deglycase): Parkinson disease protein 7
- SNCA (synuclein alpha): Alpha-synuclein

Synonyms: PARK7-SNCA complex
Disease: The interaction of DJ-1 and alpha-synuclein may have a mechanistic role in disease. Both proteins are mutated in forms of inherited parkinsonism.
